Caption: Proposed biosynthetic pathway of pyrethrin II. LOX, lipoxygenase; AOS, allene oxide synthase; AOC, allene oxide cyclase; OPR3, 12-oxo-phytodienoic acid reductase; α-LA, α-linolenic acid; OPDA, 12-oxo-phytodienoic acid; OPC 8:0, 3-oxo-2-(2′-[Z]-pentenyl)-cyclopentan-1-octanoic acid; OPC 6:0, 3-oxo-2-(2′-[Z]-pentenyl)-cyclopentane-1-hexanoic acid; OPC 4:0, 3-oxo-2-(2′-[Z]-pentenyl)-cyclopentane-1-butanoic acid; JA, jasmonic acid.
Paper: Jasmonic acid is not a biosynthetic intermediate to produce the pyrethrolone moiety in pyrethrin II. Ryo Matsui, et al. Sci Rep. 2020;10:6366. PMC7156398, F2
Pathway figure: Proposed biosynthetic pathway of pyrethrin II
